Pathway figure: Alkali Stress on the Growth and Menaquinone-7 Metabolism of Bacillus subtilis natto
Paper: Effects of Alkali Stress on the Growth and Menaquinone-7 Metabolism of Bacillus subtilis natto. Xiaoqian Chen, et al. Front Microbiol. 2022;13:899802. PMC9096614, F6

Caption: Changes in transcript abundance of enzymes involved in menaquinone-7 metabolic pathway. Enzymes: GlpK, glycerol kinase; GapB, glyceraldehyde-3-phosphate dehydrogenase (NADP-dependent, gluconeogenesis); CS, citrate synthase; AcoL/AcoC, acetoin dehydrogenase E3/E2 component (dihydrolipoamide dehydrogenase); Dxs, 1-deoxyxylulose-5-phosphate synthase; Dxr, 1-deoxy-D-xylulose 5-phosphate reductoisomerase; IspE, 4-diphosphocytidyl-2-C-methyl-D-erythritol kinase; IspG, 4-hydroxy-3-methylbut-2-en-1-yl diphosphate synthase; IspA, farnesyl diphosphate synthase; HepS, heptaprenyl diphosphate synthase component I; MenD, 2-oxoglutarate decarboxylase and 2-succinyl-5-enolpyruvyl-6-hydroxy-3-cyclohexene-1-carboxylic-acid synthase; MenB, 1,4-dihydroxy-2-naphthoyl-CoA synthase; MenA, 1,4-dihydroxy-2-naphthoate octaprenyltransferase; MenG, demethylmenaquinone methyltransferase.
